Pathway figure: Pembro enhances Gln uptake/release of glutaminolytic products while blocking Gln-fueled Krebs cycle activity in primary CA but not in NC lung tissues
Paper: Innate immune activation by checkpoint inhibition in human patient-derived lung cancer tissues. Teresa WM Fan, et al. eLife. 2021;10:e69578. PMC8476122, F2
Text mining of the figure suggests these Homo sapiens genes: C2, C3, GLS, C5
Text mining of the figure suggests these Mus musculus genes: Tl, ti, ci, C2, C3, oh, Gls, su

Caption: A separate set of CA and NC lung tissue slices from UK131 was treated with 40 μg/mL Pembro plus 13C5,15N2-Gln (13C515N2Q) for 24 hr before extraction and analysis for polar metabolites as in . Diagram in (A) depicts the glutaminolytic production of 13C-Glu and release into the medium, 13C5-Glu transformation through the Krebs cycle, and 13C3-pyruvate/lactate production from the malic enzyme (ME) pathway, 13C-itaconate production from c-aconitate (c-Acon), Trp uptake and oxidation to quinolinate (QA) as well as unlabeled lactate production from glucose (Glc) via glycolysis. The diagram in (B) traces atom-resolved transformation of 13C5,15N2-Gln through the Krebs cycle (both PDH- and PCB -initiated) and ME () pathway. Panels (a, b) in (A) were obtained from 1D HSQC analysis while the rest of all panels from IC-UHR-FTMS analysis. Numbers in X-axis denote those of 13C while x indicates 1–2 15N and N is 15N1. : 12C; : 14N; : 15N; F1,6BP: fructose-1,6-bisphosphate; Lac: lactate; AcCoA: acetyl coenzyme A; αKG: α-ketoglutarate; Suc: succinate; Suc CoA: succinyl CoA; GSH: glutathione; GLS: glutaminase; PDH: pyruvate dehydrogenase; PCB: pyruvate carboxylase. Panels a-h display mean ± sem, with n = 3.
